A pathway in Mus musculus.

Interactions (the order is not curated; it follows the arrows of the diagram):
1. Edn1 -> (Ednra, Ednrb)
2. (Ednra, Ednrb) -> Pla2g4a (dashed line)
3. S100a10 -> (Anxa3, Anxa8, Anxa5, Anxa1, Anxa4, Anxa6, Anxa2)
4. (Anxa3, Anxa8, Anxa5, Anxa1, Anxa4, Anxa6, Anxa2) -> prolactin release (dashed line)
5. (Anxa3, Anxa8, Anxa5, Anxa1, Anxa4, Anxa6, Anxa2) -> S100a6
6. prolactin release -> Prl
7. S100a6 -> prolactin release
8. Arachidonic acid + Cortisol -> Prostaglandin H2 (promoted by (Ptgs2, Ptgs1))
9. Prostaglandin H2 -> PGI2 (promoted by (Ptgis, Tbxas1, Ptgds))
10. Prostaglandin H2 -> TXA2 (promoted by (Ptgis, Tbxas1, Ptgds))
11. Prostaglandin H2 -> PGE2 (promoted by (Ptgis, Tbxas1, Ptgds))
12. Prostaglandin H2 -> PGF2a (promoted by (Ptgis, Tbxas1, Ptgds))
13. PGI2 -> Inactive Metabolites (promoted by Hpgd)
14. TXA2 -> Inactive Metabolites (promoted by Hpgd)
15. PGE2 -> Hsd11b1 (dashed line)
16. PGE2 -> Inactive Metabolites (promoted by Hpgd)
17. Hsd11b1 -> Cortisol
18. PGF2a + Calcium -> Hsd11b1 (dashed line)
19. PGF2a -> Inactive Metabolites (promoted by Hpgd)
20. PGF2a -> (Ptgir, Ptgdr, Ptger1, Ptger4, Ptgfr, Ptger2, Ptger3)
21. (Ptgir, Ptgdr, Ptger1, Ptger4, Ptgfr, Ptger2, Ptger3) -> Gq signaling pathway
22. Cyp11a1 -> Progesterone
23. Progesterone -> Hpgd
24. Cortisone -> Cortisol (promoted by Hsd11b1)
25. Cortisol -> Cortisone + Hsd11b2
26. Cortisol -| Hpgd (dashed line)

Genes and proteins (31): Ednra, Ptgs2, Ednrb, Ptgis, S100a10, Prl, Hpgd, S100a6, Anxa3, Tbxas1, Anxa8, Ptgir, Anxa5, Hsd11b1, Pla2g4a, Ptgs1, Ptgds, Anxa1, Ptgdr, Cyp11a1, Anxa4, Ptger1, Hsd11b2, Ptger4, Ptgfr, Anxa6, Scgb1a1, Ptger2, Ptger3, Anxa2, Edn1

Metabolites: Prostaglandin H2, Calcium, PGI2, Progesterone, PGE2, TXA2, Cortisol, Arachidonic acid, PGF2a

This is the pathway: Prostaglandin synthesis and regulation
Organism: Mus musculus. WikiPathways WP374.
This pathway was inferred from Homo sapiens pathway WP98(r20887)] with a 83% conversion rate.
Classified as: prostaglandin metabolic pathway

A prostaglandin is any member of a group of lipid compounds that are derived enzymatically from fatty acids and have important functions in the animal body. Every prostaglandin contains 20 carbon atoms, including a 5-carbon ring. They are mediators and have a variety of strong physiological effects, such as regulating the contraction and relaxation of smooth muscle tissue.[1] Prostaglandins are not hormones, but autocrine or paracrine, which are locally acting messenger molecules. They differ from hormones in that they are not produced at a discrete site but in many places throughout the human body. Also, their target cells are present in the immediate vicinity of the site of their secretion (of which there are many).

Diagram labels: Cytoplasm; PG Synthases
Notes on components:
- S100a10: PMID: 12962548 relationship with Annexin 2
- Scgb1a1: PMID: 7615804, PMID: 3292559
- Edn1: PMID: 1474344
References:
- Gross G et al. (2000) Gene knockout mice in the study of parturition. J Soc Gynecol Investig. PMID 10785607